CGAS–STING signaling in cardiovascular and metabolic diseases: Future novel target option for pharmacotherapy
The cGAS–STING signaling in cardiovascular and metabolic diseases: Future novel target option for pharmacotherapy. Patrick Kwabena Oduro, et al. Acta Pharm Sin B. 2022 Jan;12(1):50-75. PMC8799861, F5

The DNA-sensing cGAS–STING pathway activation-induces endothelial and vascular dysfunction. Metabolic stress-mediated upregulation of free fatty acids and the cytosolic accumulation of LPS triggers mitochondria damage. These actions destabilize mtDNA compartmentalization and promote mtDNA release into endothelial cytosol. In turn, the mtDNA is sensed by cGAS, which subsequently activates the STING–TBK-1 pathway, leading to the phosphorylation of IRF3 and LATS1/2. Active IRF3 translocate to the nucleus to promote transcription expression of ICAM1, MST1, and cytokines, including IFN-I. Expressed MST1 together with activated STING–TBK-1 function to suppress the Hippo pathway by stimulating phosphorylation of LATS1/2. This represses cyclin D-mediated endothelial cell proliferation and vascular repair. In addition, mutations in the STING-encoding gene can directly induce endothelial dysfunction through the progressive stimulation of endothelial activation and adhesion molecules, pro-inflammatory cytokines and factors, endothelial cell-death, etc., to drive pathological vascular conditions in SAVI patients.

Possible Homo sapiens genes, matched automatically to the figure's text: CGAS, IRF3, GSDMD, LATS2, LATS1, MST1, ICAM1, TF
